Caption: Mitochondrial fission and fusion cycles normally consist of fission mediated by DRP1 and fusion mediated by MFN1, MFN2 and the short and long forms (S and L) of OPA1. Cells that are committed to apoptosis (equated here with high levels of stress) use DRP1-mediated fission to promote cytochrome c release. The newly discovered SIMH pathway, which is induced by low levels of stress, has the opposite effect, namely the formation of a closed mitochondria network through the actions of MFN1 and L-OPA1, but not MFN2 or S-OPA1, SIMH pathway confers resistance to further stress, but eventually cells might succumb to apoptosis.
Paper: Fussy mitochondria fuse in response to stress. Alexander M van der Bliek. EMBO J. 2009 Jun 3;28(11):1533-1534. PMC2693156, F1
Pathway figure: Mitochondrial fission and fusion cycles normally consist of fission mediated by DRP1 and fusion mediated by MFN1, MFN2 and the short and long forms (S and L) of OPA1
